Reaction: GDP-alpha-D-glucose (MNXM731345) [side 1] = GDP-alpha-D-glucose (MNXM731345) [side 2]
Mass and charge balanced. Transport between compartments.
Compounds:
- GDP-alpha-D-glucose (MNXM731345; chebi:62230), C16H23N5O16P2, charge -2, SMILES NC1=NC2=C(N=CN2[C@@H]2O[C@H](COP(=O)([O-])OP(=O)([O-])O[C@H]3O[C@H](CO)[C@@H](O)[C@H](O)[C@H]3O)[C@@H](O)[C@H]2O)C(=O)N1

The same reaction in each source database:
- ModelSEED: GDP-glucose [outside] = GDP-glucose [inside]
- ModelSEED: GDP-glucose [inside] = GDP-glucose [outside]

Names: TRANS-RXNBWI-115630.ce.maizeexp.GDP-D-GLUCOSE_GDP-D-GLUCOSE; TRANS-RXNBWI-115630.cg.maizeexp.GDP-D-GLUCOSE_GDP-D-GLUCOSE

Source identifiers: ModelSEED rxn29904, ModelSEED rxn38776
MetaNetX MNXR179085
